AKT3
Organism: Homo sapiens
Modification: phosphorylation
Protein name: RAC-gamma serine/threonine-protein kinase

Substrates and sites (the sources may list a subunit or partner of the modifying enzyme):
ADAR: Thr1033 [PhosphoSite, SIGNOR; PMID 31095429]
ADARB1: Thr553 [PhosphoSite, SIGNOR; PMID 31095429]
AGO2: Ser387 [HPRD, PhosphoSite, REACH, RLIMS-P, SIGNOR, Sparser; PMID 18476811, 23603119, 25660948, 26284139, 26410406, 27701455, 28683311, 33594058]
BAD: Ser99 [Reactome, SIGNOR; PMID 10949026]; Ser118 [SIGNOR; PMID 10949026]
BMI1: Ser316 [SIGNOR; PMID 22505453]
BRAF: Ser364 [SIGNOR, Sparser; PMID 10869359, 19493313]; Ser365 [HPRD, PhosphoSite, phosphoELM]; Ser428 [SIGNOR, Sparser; PMID 10869359, 19493313]; Ser429 [HPRD, PhosphoSite, phosphoELM]
CASP9: Ser196 [Reactome, SIGNOR; PMID 9812896]
CHUK: Thr23 [Reactome, SIGNOR; PMID 19609947]
CYCS: Tyr47 [PhosphoSite, SIGNOR; PMID 32781572]
EMSY: Thr207 [PhosphoSite]; Ser209 [PhosphoSite, REACH; PMID 28099152]
FOXO3: Thr32 [Reactome, SIGNOR; PMID 19188143, 19951971]; Ser253 [REACH, Reactome, SIGNOR; PMID 19188143, 19703413, 19951971]; Ser315 [Reactome, SIGNOR; PMID 19188143, 19951971]
GSK3B: Ser9 [Reactome, SIGNOR; PMID 23552696]
HSF1: Ser230 [PhosphoSite]
HSPB1: Ser82 [SIGNOR; PMID 19593530]
IRF3: Ser385 [PhosphoSite, REACH, Sparser; PMID 31882361, 33710283, 33976210]
IWS1: Ser720 [PhosphoSite, REACH, SIGNOR, Sparser; PMID 24462114, 25689719, 34330897]; Thr721 [PhosphoSite, REACH, SIGNOR, Sparser; PMID 24462114, 25689719, 34330897]
NCF1: Ser304 [PhosphoSite]; Ser328 [PhosphoSite]
NF2: Ser10 [PhosphoSite]
NOS3: Ser615 [SIGNOR; PMID 24379783]
POU5F1: Thr235 [SIGNOR; PMID 23041284]
STK3: Thr117 [SIGNOR; PMID 20231902]
STK4: Thr387 [SIGNOR; PMID 23431053]
TBX3: Ser719 [PhosphoSite, SIGNOR; PMID 25595898]
UPF1: Thr151 [SIGNOR; PMID 35675814]